MTD1 (SGD:S000001788)
Organism: Saccharomyces cerevisiae S288C
Type: Gene Ontology causal activity model

Annotated activities:
- MTD1 has methylenetetrahydrofolate dehydrogenase (NAD+) activity; occurs in cytosol; part of tetrahydrofolate interconversion [PMID 9250982]
- MTD1 has methylenetetrahydrofolate dehydrogenase (NAD+) activity [PMID 8416923]
- MTD1 acts in one-carbon metabolic process [PMID 8608153]
- MTD1 acts in folic acid-containing compound biosynthetic process [PMID 8608153]
- MTD1 acts in purine nucleobase biosynthetic process [PMID 8608153]
Other statements:
- MTD1 (located in cytosol) [PMID 8608153]